coiled-coil domain-containing protein 124
KEGG ortholog K28869
Symbol: CCDC124

## Genes in model organisms
Homo sapiens (human): CCDC124
Drosophila melanogaster (fruit fly): CG6013
Arabidopsis thaliana (thale cress): AT1G16210
Oryza sativa japonica (Japanese rice): 107276394, 4336658
